Riboflavin biosynthesis in Methanocaldococcus sp. (strain FS406-22)

Class: Cofactor biosynthesis

Member: 2-amino-5-formylamino-6-ribosylaminopyrimidin-4(3H)-one 5'-monophosphate deformylase, gene arfB (MFS40622_0989), UniProt D3S4A5, EC 3.5.1.102
  2-amino-5-formylamino-6-(5-phospho-D-ribosylamino)pyrimidin-4(3H)-one + H2O = 2,5-diamino-6-(1-D-ribosylamino)pyrimidin-4(3H)-one 5'-phosphate + formate + H(+) [RHEA:27282]
  Cofactors: Fe(2+), Zn(2+)
  Evidence for the pathway: by sequence model
